MNXR200642: (Kdo)-lipid IVA 3-deoxy-D-manno-octulosonic acid transferase

Reaction: CMP + alpha-Kdo-(2->4)-alpha-Kdo-(2->6)-lipid IVA (H. pylori) + 3 H(+) = CMP-3-deoxy-alpha-D-manno-octulosonic acid + alpha-Kdo-(2->6)-lipid IVA (H. pylori)
Mass and charge balanced.
Compounds:
- CMP (MNXM1103302; chebi:60377), C9H12N3O8P, charge -2, SMILES NC1=NC(=O)N([C@@H]2O[C@H](COP(=O)([O-])[O-])[C@@H](O)[C@H]2O)C=C1
- alpha-Kdo-(2->4)-alpha-Kdo-(2->6)-lipid IVA (H. pylori) (MNXM1560199; metacycM:CPD2DNV-5), C96H172N2O37P2, charge -6, SMILES CCCCCCCCCCCCCCC[C@@H](O)CC(=O)N[C@H]1[C@@H](OP(=O)([O-])[O-])O[C@H](CO[C@@H]2O[C@H](CO[C@]3(C(=O)[O-])C[C@@H](O[C@]4(C(=O)[O-])C[C@@H](O)[C@@H](O)[C@@H]([C@H](O)CO)O4)[C@@H](O)[C@@H]([C@H](O)CO)O3)[C@@H](OP(=O)([O-])[O-])[C@H](OC(=O)C[C@H](O)CCCCCCCCCCCCCCC)[C@H]2NC(=O)C[C@H](O)CCCCCCCCCCCCC)[C@@H](O)[C@@H]1OC(=O)C[C@H](O)CCCCCCCCCCCCC
- H(+) (MNXM1; mnx:PROTON), H, charge 1, SMILES [H+]
- CMP-3-deoxy-alpha-D-manno-octulosonic acid (MNXM1364524; chebi:18014), C17H26N3O15P, charge 0, SMILES NC1=NC(=O)N([C@@H]2O[C@H](COP(=O)(O)O[C@]3(C(=O)O)C[C@@H](O)[C@@H](O)[C@@H]([C@H](O)CO)O3)[C@@H](O)[C@H]2O)C=C1
- alpha-Kdo-(2->6)-lipid IVA (H. pylori) (MNXM1560194; metacycM:CPD2DNV-4), C88H161N2O30P2, charge -5, SMILES CCCCCCCCCCCCCCC[C@@H](O)CC(=O)N[C@H]1[C@@H](OP(=O)([O-])[O-])O[C@H](CO[C@@H]2O[C@H](CO[C@]3(C(=O)[O-])C[C@@H](O)[C@@H](O)[C@@H]([C@H](O)CO)O3)[C@@H](OP(=O)([O-])[O-])[C@H](OC(=O)C[C@H](O)CCCCCCCCCCCCCCC)[C@H]2NC(=O)C[C@H](O)CCCCCCCCCCCCC)[C@@H](O)[C@@H]1OC(=O)C[C@H](O)CCCCCCCCCCCCC
EC numbers: 2.4.99.13 ((Kdo)-lipid IVA 3-deoxy-D-manno-octulosonic acid transferase)

The same reaction in each source database:
- MetaCyc RXN2DNV-5: CMP-3-deoxy-beta-D-manno-octulosonate + alpha-Kdo-(2->6)-lipid IVA (H. pylori) => alpha-Kdo-(2->4)-alpha-Kdo-(2->6)-lipid IVA (H. pylori) + CMP + H+
